clarithromycin + GTP = clarithromycin 2'-O-phosphate + GDP + H(+)
Rhea reaction RHEA:87451

Left side:
- clarithromycin [clarithromycin(1+)]: CHEBI:747766; formula C38H70NO13, charge 1
- GTP [GTP(4−)]: CHEBI:37565; formula C10H12N5O14P3, charge -4; SMILES Nc1nc2c(ncn2[C@@H]2O[C@H](COP(=O)([O-])OP(=O)([O-])OP(=O)([O-])[O-])[C@@H](O)[C@H]2O)c(=O)[nH]1
Right side:
- clarithromycin 2'-O-phosphate [clarithromycin 2'-O-phosphate(1-)]: CHEBI:747767; formula C38H69NO16P, charge -1
- GDP [GDP(3−)]: CHEBI:58189; formula C10H12N5O11P2, charge -3; SMILES Nc1nc2c(ncn2[C@@H]2O[C@H](COP(=O)([O-])OP(=O)([O-])[O-])[C@@H](O)[C@H]2O)c(=O)[nH]1
- H(+) [hydron]: CHEBI:15378; formula H, charge 1; SMILES [H+]
Status: approved, chemically balanced.

Enzymes curated in Swiss-Prot (1 proteins, 1 organisms):
- Brevibacillus brevis (strain ATCC 35690 / Vm4): mphJ, Macrolide 2'-phosphotransferase X protein MphJ (A0A291R8R8; curator inference; PMID:29259290)

Literature: PMID:20231391
